JWS Online model teusink-user-17

 Edit

teusink

Can yeast glycolysis be understood in terms of in vitro kinetics of the constituent enzymes? Testing biochemistry.

  • Bas Teusink
  • J Passarge
  • CA Reijenga
  • E Esgalhado
  • CC van der Weijden
  • M Schepper
  • MC Walsh
  • Barbara M Bakker
  • K van Dam
  • Hans V Westerhoff
  • Jacky L Snoep
Eur. J. Biochem. 2000; 267 (17): 5313-5329
Abstract
This paper examines whether the in vivo behavior of yeast glycolysis can be understood in terms of the in vitro kinetic properties of the constituent enzymes. In nongrowing, anaerobic, compressed Saccharomyces cerevisiae the values of the kinetic parameters of most glycolytic enzymes were determined. For the other enzymes appropriate literature values were collected. By inserting these values into a kinetic model for glycolysis, fluxes and metabolites were calculated. Under the same conditions fluxes and metabolite levels were measured. In our first model, branch reactions were ignored. This model failed to reach the stable steady state that was observed in the experimental flux measurements. Introduction of branches towards trehalose, glycogen, glycerol and succinate did allow such a steady state. The predictions of this branched model were compared with the empirical behavior. Half of the enzymes matched their predicted flux in vivo within a factor of 2. For the other enzymes it was calculated what deviation between in vivo and in vitro kinetic characteristics could explain the discrepancy between in vitro rate and in vivo flux.

Compartments (id, dimensions, size)
default_compartment 3.0 1.0
Species (id, initial quantity, compartment)
ACE 0.04
BPG 1,3-bisphosphoglyceric acid 0.0
CO2 1.0
ETOH 50.0
F16P D-fructose 1,6-bisphosphate 0.1
F6P D-fructose 6-phosphate 0.28
G6P alpha-D-glucose 6-phosphate 1.39
GLCi 0.087
GLCo 50.0
GLY 0.15
Glyc 0.0
NAD NAD(+) 1.2
NADH NADH 0.39
P2G 2-phospho-D-glyceric acid 0.1
P3G 3-phospho-D-glyceric acid 0.1
PEP phosphoenolpyruvate 0.1
PYR pyruvate 3.36
Prb 5.0
SUCC 0.0
TRIO 5.17
Trh 0.0
X 0.0

Reactions (id, equation, then rate law)
v_1 hexokinase Prb + GLCi = G6P

VmGLK * (-(G6P * (SUMAXP - pow(pow(SUMAXP, 2) - 2 * SUMAXP * Prb + 8 * KeqAK * SUMAXP * Prb + pow(Prb, 2) - 4 * KeqAK * pow(Prb, 2), 0.5)) / ((1 - 4 * KeqAK) * KeqGLK)) + GLCi * (-SUMAXP + Prb - 4 * KeqAK * Prb + pow(pow(SUMAXP, 2) - 2 * SUMAXP * Prb + 8 * KeqAK * SUMAXP * Prb + pow(Prb, 2) - 4 * KeqAK * pow(Prb, 2), 0.5)) / (2 - 8 * KeqAK)) / (KmGLKATP * KmGLKGLCi * (1 + G6P / KmGLKG6P + GLCi / KmGLKGLCi) * (1 + (SUMAXP - pow(pow(SUMAXP, 2) - 2 * SUMAXP * Prb + 8 * KeqAK * SUMAXP * Prb + pow(Prb, 2) - 4 * KeqAK * pow(Prb, 2), 0.5)) / ((1 - 4 * KeqAK) * KmGLKADP) + (-SUMAXP + Prb - 4 * KeqAK * Prb + pow(pow(SUMAXP, 2) - 2 * SUMAXP * Prb + 8 * KeqAK * SUMAXP * Prb + pow(Prb, 2) - 4 * KeqAK * pow(Prb, 2), 0.5)) / ((2 - 8 * KeqAK) * KmGLKATP)))
v_10 2-phospho-D-glycerate hydro-lyase (phosphoenolpyruvate-forming) P2G = PEP

VmENO / KmENOP2G * (P2G - PEP / KeqENO) / (1 + P2G / KmENOP2G + PEP / KmENOPEP)
v_11 ATP:pyruvate 2-O-phosphotransferase PEP = PYR + Prb

VmPYK / (KmPYKPEP * KmPYKADP) * (PEP * (SUMAXP - pow(pow(Prb, 2) - 4 * KeqAK * pow(Prb, 2) - 2 * Prb * SUMAXP + 8 * KeqAK * Prb * SUMAXP + pow(SUMAXP, 2), 0.5)) / (1 - 4 * KeqAK) - PYR * ((Prb - 4 * KeqAK * Prb - SUMAXP + pow(pow(Prb, 2) - 4 * KeqAK * pow(Prb, 2) - 2 * Prb * SUMAXP + 8 * KeqAK * Prb * SUMAXP + pow(SUMAXP, 2), 0.5)) / (2 - 8 * KeqAK)) / KeqPYK) / ((1 + PEP / KmPYKPEP + PYR / KmPYKPYR) * (1 + (Prb - 4 * KeqAK * Prb - SUMAXP + pow(pow(Prb, 2) - 4 * KeqAK * pow(Prb, 2) - 2 * Prb * SUMAXP + 8 * KeqAK * Prb * SUMAXP + pow(SUMAXP, 2), 0.5)) / (2 - 8 * KeqAK) / KmPYKATP + (SUMAXP - pow(pow(Prb, 2) - 4 * KeqAK * pow(Prb, 2) - 2 * Prb * SUMAXP + 8 * KeqAK * Prb * SUMAXP + pow(SUMAXP, 2), 0.5)) / (1 - 4 * KeqAK) / KmPYKADP))
v_12 pyruvate carboxy-lyase (acetaldehyde-forming) PYR = CO2 + ACE

VmPDC * (pow(PYR, nPDC) / pow(KmPDCPYR, nPDC)) / (1 + pow(PYR, nPDC) / pow(KmPDCPYR, nPDC))
v_13 {2.0}ACE + {3.0}NAD = SUCC + {3.0}NADH

KSUCC * ACE
v_14 glucose transport GLCo = GLCi

VmGLT * (GLCo - GLCi / KeqGLT) / (KmGLTGLCo * (1 + GLCo / KmGLTGLCo + GLCi / KmGLTGLCi + 0.91 * GLCo * GLCi / (KmGLTGLCi * KmGLTGLCo)))
v_15 ethanol:NAD+ oxidoreductase ACE + NADH = NAD + ETOH

-(VmADH / (KiADHNAD * KmADHETOH) * (NAD * ETOH - NADH * ACE / KeqADH) / (1 + NAD / KiADHNAD + KmADHNAD * ETOH / (KiADHNAD * KmADHETOH) + KmADHNADH * ACE / (KiADHNADH * KmADHACE) + NADH / KiADHNADH + NAD * ETOH / (KiADHNAD * KmADHETOH) + KmADHNADH * NAD * ACE / (KiADHNAD * KiADHNADH * KmADHACE) + KmADHNAD * ETOH * NADH / (KiADHNAD * KmADHETOH * KiADHNADH) + NADH * ACE / (KiADHNADH * KmADHACE) + NAD * ETOH * ACE / (KiADHNAD * KmADHETOH * KiADHACE) + ETOH * NADH * ACE / (KiADHETOH * KiADHNADH * KmADHACE)))
v_16 gpdh NADH + TRIO = GLY + NAD

VmG3PDH * (-(GLY * NAD / KeqG3PDH) + NADH * TRIO / (1 + KeqTPI)) / (KmG3PDHDHAP * KmG3PDHNADH * (1 + NAD / KmG3PDHNAD + NADH / KmG3PDHNADH) * (1 + GLY / KmG3PDHGLY + TRIO / ((1 + KeqTPI) * KmG3PDHDHAP)))
v_17 ATP catabolic process Prb = X

KATPASE * ((Prb - 4 * KeqAK * Prb - SUMAXP + pow(pow(Prb, 2) - 4 * KeqAK * pow(Prb, 2) - 2 * Prb * SUMAXP + 8 * KeqAK * Prb * SUMAXP + pow(SUMAXP, 2), 0.5)) / (2 - 8 * KeqAK))
v_2 alpha-D-Glucose 6-phosphate ketol-isomerase G6P = F6P

VmPGI / KmPGIG6P * (G6P - F6P / KeqPGI) / (1 + G6P / KmPGIG6P + F6P / KmPGIF6P)
v_3 G6P + Prb = Glyc

KGLYCOGEN
v_4 {2.0}G6P + Prb = Trh

KTREHALOSE
v_5 ATP:D-fructose-6-phosphate 1-phosphotransferase F6P + Prb = F16P

gR * VmPFK * F6P * (-SUMAXP + Prb - 4 * KeqAK * Prb + pow(pow(SUMAXP, 2) - 2 * SUMAXP * Prb + 8 * KeqAK * SUMAXP * Prb + pow(Prb, 2) - 4 * KeqAK * pow(Prb, 2), 0.5)) * (1 + F6P / KmPFKF6P + (-SUMAXP + Prb - 4 * KeqAK * Prb + pow(pow(SUMAXP, 2) - 2 * SUMAXP * Prb + 8 * KeqAK * SUMAXP * Prb + pow(Prb, 2) - 4 * KeqAK * pow(Prb, 2), 0.5)) / ((2 - 8 * KeqAK) * KmPFKATP) + gR * F6P * (-SUMAXP + Prb - 4 * KeqAK * Prb + pow(pow(SUMAXP, 2) - 2 * SUMAXP * Prb + 8 * KeqAK * SUMAXP * Prb + pow(Prb, 2) - 4 * KeqAK * pow(Prb, 2), 0.5)) / ((2 - 8 * KeqAK) * KmPFKATP * KmPFKF6P)) / ((2 - 8 * KeqAK) * KmPFKATP * KmPFKF6P * (L0 * pow(1 + CPFKF26BP * F26BP / KPFKF26BP + CPFKF16BP * F16P / KPFKF16BP, 2) * pow(1 + 2 * CPFKAMP * KeqAK * pow(SUMAXP - pow(pow(SUMAXP, 2) - 2 * SUMAXP * Prb + 8 * KeqAK * SUMAXP * Prb + pow(Prb, 2) - 4 * KeqAK * pow(Prb, 2), 0.5), 2) / ((-1 + 4 * KeqAK) * KPFKAMP * (SUMAXP - Prb + 4 * KeqAK * Prb - pow(pow(SUMAXP, 2) - 2 * SUMAXP * Prb + 8 * KeqAK * SUMAXP * Prb + pow(Prb, 2) - 4 * KeqAK * pow(Prb, 2), 0.5))), 2) * pow(1 + CiPFKATP * (-SUMAXP + Prb - 4 * KeqAK * Prb + pow(pow(SUMAXP, 2) - 2 * SUMAXP * Prb + 8 * KeqAK * SUMAXP * Prb + pow(Prb, 2) - 4 * KeqAK * pow(Prb, 2), 0.5)) / ((2 - 8 * KeqAK) * KiPFKATP), 2) * pow(1 + CPFKATP * (-SUMAXP + Prb - 4 * KeqAK * Prb + pow(pow(SUMAXP, 2) - 2 * SUMAXP * Prb + 8 * KeqAK * SUMAXP * Prb + pow(Prb, 2) - 4 * KeqAK * pow(Prb, 2), 0.5)) / ((2 - 8 * KeqAK) * KmPFKATP), 2) / (pow(1 + F26BP / KPFKF26BP + F16P / KPFKF16BP, 2) * pow(1 + 2 * KeqAK * pow(SUMAXP - pow(pow(SUMAXP, 2) - 2 * SUMAXP * Prb + 8 * KeqAK * SUMAXP * Prb + pow(Prb, 2) - 4 * KeqAK * pow(Prb, 2), 0.5), 2) / ((-1 + 4 * KeqAK) * KPFKAMP * (SUMAXP - Prb + 4 * KeqAK * Prb - pow(pow(SUMAXP, 2) - 2 * SUMAXP * Prb + 8 * KeqAK * SUMAXP * Prb + pow(Prb, 2) - 4 * KeqAK * pow(Prb, 2), 0.5))), 2) * pow(1 + (-SUMAXP + Prb - 4 * KeqAK * Prb + pow(pow(SUMAXP, 2) - 2 * SUMAXP * Prb + 8 * KeqAK * SUMAXP * Prb + pow(Prb, 2) - 4 * KeqAK * pow(Prb, 2), 0.5)) / ((2 - 8 * KeqAK) * KiPFKATP), 2)) + pow(1 + F6P / KmPFKF6P + (-SUMAXP + Prb - 4 * KeqAK * Prb + pow(pow(SUMAXP, 2) - 2 * SUMAXP * Prb + 8 * KeqAK * SUMAXP * Prb + pow(Prb, 2) - 4 * KeqAK * pow(Prb, 2), 0.5)) / ((2 - 8 * KeqAK) * KmPFKATP) + gR * F6P * (-SUMAXP + Prb - 4 * KeqAK * Prb + pow(pow(SUMAXP, 2) - 2 * SUMAXP * Prb + 8 * KeqAK * SUMAXP * Prb + pow(Prb, 2) - 4 * KeqAK * pow(Prb, 2), 0.5)) / ((2 - 8 * KeqAK) * KmPFKATP * KmPFKF6P), 2)))
v_6 D-fructose-1,6-bisphosphate D-glyceraldehyde-3-phosphate-lyase(glycerone-phosphate-forming) F16P = {2.0}TRIO

VmALD * (F16P - KeqTPI * pow(TRIO, 2) / (KeqALD * pow(1 + KeqTPI, 2))) / (KmALDF16P * (1 + F16P / KmALDF16P + TRIO / ((1 + KeqTPI) * KmALDDHAP) + KeqTPI * TRIO / ((1 + KeqTPI) * KmALDGAP) + KeqTPI * F16P * TRIO / ((1 + KeqTPI) * KmALDF16P * KmALDGAPi) + KeqTPI * pow(TRIO, 2) / (pow(1 + KeqTPI, 2) * KmALDDHAP * KmALDGAP)))
v_7 D-glyceraldehyde-3-phosphate:NAD+ oxidoreductase (phosphorylating) TRIO + NAD = BPG + NADH

(-(VmGAPDHr * BPG * NADH / (KmGAPDHBPG * KmGAPDHNADH)) + KeqTPI * VmGAPDHf * NAD * TRIO / ((1 + KeqTPI) * KmGAPDHGAP * KmGAPDHNAD)) / ((1 + NAD / KmGAPDHNAD + NADH / KmGAPDHNADH) * (1 + BPG / KmGAPDHBPG + KeqTPI * TRIO / ((1 + KeqTPI) * KmGAPDHGAP)))
v_8 ATP:3-phospho-D-glycerate 1-phosphotransferase BPG = P3G + Prb

VmPGK * (KeqPGK * BPG * (SUMAXP - pow(pow(SUMAXP, 2) - 2 * SUMAXP * Prb + 8 * KeqAK * SUMAXP * Prb + pow(Prb, 2) - 4 * KeqAK * pow(Prb, 2), 0.5)) / (1 - 4 * KeqAK) - (-SUMAXP + Prb - 4 * KeqAK * Prb + pow(pow(SUMAXP, 2) - 2 * SUMAXP * Prb + 8 * KeqAK * SUMAXP * Prb + pow(Prb, 2) - 4 * KeqAK * pow(Prb, 2), 0.5)) * P3G / (2 - 8 * KeqAK)) / (KmPGKATP * KmPGKP3G * (1 + (SUMAXP - pow(pow(SUMAXP, 2) - 2 * SUMAXP * Prb + 8 * KeqAK * SUMAXP * Prb + pow(Prb, 2) - 4 * KeqAK * pow(Prb, 2), 0.5)) / ((1 - 4 * KeqAK) * KmPGKADP) + (-SUMAXP + Prb - 4 * KeqAK * Prb + pow(pow(SUMAXP, 2) - 2 * SUMAXP * Prb + 8 * KeqAK * SUMAXP * Prb + pow(Prb, 2) - 4 * KeqAK * pow(Prb, 2), 0.5)) / ((2 - 8 * KeqAK) * KmPGKATP)) * (1 + BPG / KmPGKBPG + P3G / KmPGKP3G))
v_9 2-Phospho-D-glycerate 2,3-phosphomutase P3G = P2G

VmPGM / KmPGMP3G * (P3G - P2G / KeqPGM) / (1 + P3G / KmPGMP3G + P2G / KmPGMP2G)

Global parameters

Id Value
CPFKAMP 0.0845
CPFKATP 3.0
CPFKF16BP 0.397
CPFKF26BP 0.0174
CPFKF6P 0.0
CiPFKATP 100.0
F26BP 0.02
KATPASE 39.5
KGLYCOGEN 6.0
KPFKAMP 0.0995
KPFKF16BP 0.111
KPFKF26BP 0.000682
KSUCC 21.4
KTREHALOSE 2.4
KeqADH 0.000069
KeqAK 0.45
KeqALD 0.069
KeqENO 6.7
KeqG3PDH 4300.0
KeqGLK 3800.0
KeqGLT 1.0
KeqPGI 0.314
KeqPGK 3200.0
KeqPGM 0.19
KeqPYK 6500.0
KeqTPI 0.045
KiADHACE 1.1
KiADHETOH 90.0
KiADHNAD 0.92
KiADHNADH 0.031
KiPFKATP 0.65
KmADHACE 1.11
KmADHETOH 17.0
KmADHNAD 0.17
KmADHNADH 0.11
KmALDDHAP 2.4
KmALDF16P 0.3
KmALDGAP 2.0
KmALDGAPi 10.0
KmENOP2G 0.04
KmENOPEP 0.5
KmG3PDHDHAP 0.4
KmG3PDHGLY 1.0
KmG3PDHNAD 0.93
KmG3PDHNADH 0.023
KmGAPDHBPG 0.0098
KmGAPDHGAP 0.21
KmGAPDHNAD 0.09
KmGAPDHNADH 0.06
KmGLKADP 0.23
KmGLKATP 0.15
KmGLKG6P 30.0
KmGLKGLCi 0.08
KmGLTGLCi 1.1918
KmGLTGLCo 1.1918
KmPDCPYR 4.33
KmPFKATP 0.71
KmPFKF6P 0.1
KmPGIF6P 0.3
KmPGIG6P 1.4
KmPGKADP 0.2
KmPGKATP 0.3
KmPGKBPG 0.003
KmPGKP3G 0.53
KmPGMP2G 0.08
KmPGMP3G 1.2
KmPYKADP 0.53
KmPYKATP 1.5
KmPYKPEP 0.14
KmPYKPYR 21.0
L0 0.66
SUMAXP 4.1
VmADH 810.0
VmALD 322.258
VmENO 365.806
VmG3PDH 70.15
VmGAPDHf 1184.52
VmGAPDHr 6549.68
VmGLK 226.452
VmGLT 97.264
VmPDC 174.194
VmPFK 182.903
VmPGI 339.677
VmPGK 1306.45
VmPGM 2525.81
VmPYK 1088.71
gR 5.12
nPDC 1.9

Local parameters

Id Value Reaction

Assignment rules

Rate rules

Algebraic rules

Trigger Assignments